16alpha-Hydroxysteroid (cpd00798) in ModelSEED biochemistry

formula C19H32O2, charge 0, mass 292.0; SMILES CC12CCC3C(CCC4CC(O)CCC43C)C1C[C@@H](O)C2; InChIKey KVUXYQHEESDGIJ-QCQGDQOKSA-N

Synonyms: 10,13-dimethyl-2,3,4,5,6,7,8,9,10,11,12,13,14,15,16,17-hexadecahydro-1H-cyclopenta[a]phenanthrene-3,16-diol; 16-alpha-hydroxysteroid

KEGG C01090; MetaCyc 16-ALPHA-HYDROXYSTEROID

Consumed in:
- NAD + 16alpha-Hydroxysteroid <=> NADH + H+ + 16-Oxosteroid (rxn02307, EC 1.1.1.147)
- NADP + 16alpha-Hydroxysteroid <=> NADPH + H+ + 16-Oxosteroid (rxn02308, EC 1.1.1.147)
- 16alpha-Hydroxysteroid <=> 16beta-Hydroxysteroid (rxn02309, EC 5.1.99.2)
- 16alpha-Hydroxysteroid + NAD-P-OR-NOP <=> H+ + 16-Oxosteroid + NADH-P-OR-NOP (rxn16857, EC 1.1.1.147)